Pathway figure: The relationship between CD133, AKT, and MAPK signaling in cell cycle regulation (By Figdraw
Paper: Unveiling the impact of CD133 on cell cycle regulation in radio- and chemo-resistance of cancer stem cells. Luyao Wu, et al. Front Public Health. 2025;13(NA). PMC11839412, F1
Automatic matches of the figure's words to Homo sapiens gene names (unchecked): CXCL3, EGFR, PDGFRB, PTEN, GSK3B, PDK1, GLI1, TP53, TSC2, CCND1, MTOR

Caption: Roles of the relationship between CD133, AKT, and MAPK signaling in cell cycle regulation (By Figdraw.). CD133 directly modulates the AKT, MAPK, and ERK pathways, influencing the cell cycle progression of cancer stem cells (CSCs). AKT regulates the G1/S phase transition by activating downstream proteins such as mTOR, GSK3-β, CCND1, and P27Kip1, while also controlling CD133 expression through GLI1. The MAPK pathway, including key molecules such as c-KIT/PDGFRB and Erk1/2, directly or indirectly regulates CD133 expression and participates in cell cycle control. Notably, proteins such as P21 and TP53 can induce G0/G1 cell cycle arrest through MAPK signaling. Additionally, CD133 interacts with other important molecules, including GRP78, MTJ1, and EGFR, further activating PI3K/AKT and MAPK/ERK signaling pathways, which collectively influence the cell cycle
